Organism: Pasteurella multocida subsp. multocida str. Pm70
Source: RegPrecise 3
Regulator type: Transcription factor
Regulation mode: repressor
Size: 8 genes in 5 operons
Method: comparative genomics reconstruction; positions are relative to the first gene's start codon

Regulated operons:
Operon mtr
  Site: TGCACTATTAAAATAGTGCA at -61 (score 6.1)
  mtr (PM1192): Tryptophan-specific transport protein
Operon trpE-trpG
  Site: TAAACTAGTTTAATAGTTCA at -51 (score 6.6)
  trpE (PM0584): Anthranilate synthase, aminase component (EC 4.1.3.27)
  trpG (PM0583): Anthranilate synthase, amidotransferase component (EC 4.1.3.27)
Operon aroG
  Site: AAAACTAGTTTACTAGTGTA at -123 (score 5.9)
  aroG (PM0563): 2-keto-3-deoxy-D-arabino-heptulosonate-7-phosphate synthase (EC 2.5.1.54)
Operon trpB-trpA
  Site: TGAACTAGTTTAATAGTGCA at -93 (score 6.8)
  trpB (PM0578): Tryptophan synthase beta chain (EC 4.2.1.20)
  trpA (PM0577): Tryptophan synthase alpha chain (EC 4.2.1.20)
Operon trpD-trpC
  Site: TGTACTAGTTTAATAGTTTT at -57 (score 6.2)
  trpD (PM0581): Anthranilate phosphoribosyltransferase (EC 2.4.2.18)
  trpC (PM0580): Indole-3-glycerol phosphate synthase (EC 4.1.1.48) / Phosphoribosylanthranilate isomerase (EC 5.3.1.24)

Regulon: TrpR regulon
Biological process: Tryptophan biosynthesis
Effector: Tryptophan
Regulator family: TrpR
Regulator locus tag: PM0325
Regulog: TrpR - Pasteurellales
